# C1y-C1y:*-*:C1a+C5x+O2x-C1a+C5x+O2x; C1y-C1y:*-*:C1x+C5x+O1a-C1x+C5x+O1a
KEGG reaction class RC02359 (atom-type changes at the reaction centre, the different atoms and the matched atoms)

Substrate-product pairs:
  dTDP-4-oxo-2,6-dideoxy-D-glucose / dTDP-4-oxo-2,6-dideoxy-L-mannose

Reactions:
  dTDP-4-oxo-2,6-dideoxy-D-glucose <=> dTDP-4-oxo-2,6-dideoxy-L-mannose (R08597)

Pathways:
  Polyketide sugar unit biosynthesis (rn00523)
  Metabolic pathways (rn01100)
  Biosynthesis of secondary metabolites (rn01110)
  Biosynthesis of nucleotide sugars (rn01250)

Orthologs:
  dTDP-4-oxo-2,6-dideoxy-D-glucose 3,5-epimerase [EC:5.1.3.-] (K19858)
